Candidate Homo sapiens genes, from OCR of the figure and alias matching: IL12RB1, CCL19, FPR2, PLA2G6, CCL22, CXCL9, HLA-DMA, HLA-DQA2, HLA-DOA, HLA-DPA1, HLA-DRB5, HLA-DRA, HLA-DQA1, HLA-DMB, HLA-DPB1, HLA-DOB, HLA-DQB2, CD4, HLA-DRB1

Caption: EV-PA induced adaptive and innate immune response of CF MDM predicted to be attenuated. Ingenuity Pathway Analysis predictions for chemoattraction of phagocytes (A) and MHC-II antigen presentation (B) with genes that were significantly upregulated in CF MDM + EV-PA compared to WT MDM + EV-PA shaded in red and those with significantly reduced expression levels in CF versus WT MDM + EV-PA shaded in green. Blue shading indicates predicted repression. Expression level fold changes between EV-PA exposed CF and WT MDM are listed below each gene symbol. n = 3 donors each for WT and CF MDM exposed to EVs secreted by WT AEC from 4 donors or CF AEC from 3 donors. AEC, airway epithelial cell; CF, cystic fibrosis; EV, extracellular vesicles; EV-PA, EVs secreted by P. aeruginosa-exposed AEC; MDM, monocyte-derived macrophages; WT, wild type.
Paper: CF monocyte-derived macrophages have an attenuated response to extracellular vesicles secreted by airway epithelial cells. Katja Koeppen, et al. Am J Physiol Lung Cell Mol Physiol. 2021 Apr 1;320(4):L530-L544. PMC8238154, F9
Pathway figure: CF monocyte-derived macrophages have an attenuated response to extracellular vesicles secreted by airway epithelial cells
